# Irr regulon

Organism: Jannaschia sp. CCS1
Source: RegPrecise 3
Regulator type: Transcription factor
Regulation mode: repressor
Size: 14 genes in 3 operons
Method: comparative genomics reconstruction; positions are relative to the first gene's start codon

Regulated operons:
- iscR-sufS-sufB-TIGR01444-PF02475-PF04230-PF02475-sufC-sufD-PF04893-PF04893-sufS2. Site: ACCCTAGAACGATTCCAAATT at -137 (score 5.2). Genes: iscR (Jann_2366): Iron-sulfur cluster regulator IscR; sufS (Jann_2365): Cysteine desulfurase (EC 2.8.1.7); sufB (Jann_2364): Iron-sulfur assembly protein SufB; TIGR01444 (Jann_2363): Methyltransferase FkbM; PF02475 (Jann_2362): Methyltransferase FkbM; PF04230 (Jann_2361): ExoV domain protein; PF02475 (Jann_2360): Methyltransferase FkbM; sufC (Jann_2359): Iron-sulfur cluster assembly ATPase protein SufC; sufD (Jann_2358): Iron-sulfur cluster assembly protein SufD; PF04893 (Jann_2357): hypothetical protein; PF04893 (Jann_2356): hypothetical protein; sufS2 (Jann_2355): Cysteine desulfurase (EC 2.8.1.7), SufS subfamily.
- fssA. Site: ACTTTAGAACGATTCCAGTTC at -79 (score 4.9). Genes: fssA (Jann_0865): putative nifU-like iron-sulphur cluster scaffold protein.
- dps. Site: AGTTTAGAATTATTCTAGACA at -123 (score 6.3). Genes: dps (Jann_3276): Non-specific DNA-binding protein Dps / Iron-binding ferritin-like antioxidant protein / Ferroxidase (EC 1.16.3.1).

Biological process: Iron homeostasis
Effector: Heme
Regulator family: FUR
Regulator locus tag: Jann_1652
Regulog: Irr - Rhodobacterales
